Summary of the pathological alterations of CRS-3
Grb2 Induces Cardiorenal Syndrome Type 3: Roles of IL-6, Cardiomyocyte Bioenergetics, and Akt/mTOR Pathway. Jin Wang, et al. Front Cell Dev Biol. 2021;9:630412. PMC8019825, F8

A summary of the pathological alterations of CRS-3. Acute kidney injury (AKI) promotes inflammation response which elevates the concentrations of IL-6. Increased IL-6 upregulates the expression of Grb2 which mediates cardiomyocyte metabolism disorder through affecting the Akt/mTOR signaling pathway. Dysregulated cardiomyocyte ATP metabolism impairs myocardial relaxation and exacerbates cardiac injury after AKI.

Candidate Homo sapiens genes, from OCR of the figure and alias matching: SHC2, GRB2, MTOR
Candidate Mus musculus genes, from OCR of the figure and alias matching: Shc2, Grb2, Mtor
